MECR (Homo sapiens): relations recorded in KEGG
These relations were computed from reaction records, so a cited paper may support only one of the underlying steps.

MECR catalyses a step that follows the step catalysed by GPD2; HMOX1; HMOX2; L2HGDH.
MECR catalyses a step that precedes the step catalysed by GPD2.